Reaction: ROH (MNXM162349) + Thioredoxin disulfide (MNXM729077) + H2O (WATER) = ROOH (MNXM730050) + Thioredoxin (MNXM741334)
Not balanced or not checked.
Compounds:
- ROH (MNXM162349; keggC:C01335), H4O*, charge 0, SMILES [H]O[*]([H])([H])[H]
- Thioredoxin disulfide (MNXM729077; keggC:C00343), C10H12N4O4S2*4, charge 0, SMILES [*]N[C@H]1CSSC[C@@H](C([*])=O)NC(=O)[C@H]([*])NC(=O)[C@H]([*])NC1=O
- H2O (WATER; mnx:WATER), H2O, charge 0, SMILES [H]O[H]
- ROOH (MNXM730050; keggC:C15498), H4O2*, charge 0, SMILES [H]OO[*]([H])([H])[H]
- Thioredoxin (MNXM741334; keggC:C00342), C10H14N4O4S2*4, charge 0, SMILES [*]N[C@@H](CS)C(=O)N[C@@H]([*])C(=O)N[C@@H]([*])C(=O)N[C@@H](CS)C([*])=O

The same reaction in each source database:
- KEGG: Thioredoxin + ROOH <=> Thioredoxin disulfide + H2O + ROH

Names: thioredoxin:hydroperoxide oxidoreductase; thioredoxin-dependent peroxiredoxin
EC numbers: 1.11.1.24 (thioredoxin-dependent peroxiredoxin)
Source identifiers: KEGG R12570
MetaNetX MNXR192709
